EC 1.14.14.80: long-chain fatty acid omega-monooxygenase (BRENDA) (part 1 of 2)
Synonyms: At1g69500, At2g27690, CYP4A, CYP4A1, CYP4A11, CYP4A14, CYP4A2, CYP4A3, CYP4A8, CYP4V2, CYP52-E3, CYP52-M1, CYP52-N1, CYP52E3, CYP52M1, CYP52N1, CYP704B1, CYP86A, CYP86A1, CYP86A33, CYP94C1, cytochrome P450 4A11, cytochrome P450 704B1, cytochrome P450 86A1, EC 1.14.13.205, Fatty acid omega-hydroxylase, Lauric acid omega-hydroxylase, omega-hydroxylase, P450 4A11
KEGG pathways: Arachidonic acid metabolism; Fatty acid degradation
MetaCyc pathways: cutin biosynthesis; sophorolipid biosynthesis; sporopollenin precursors biosynthesis; suberin monomers biosynthesis

Protein in Homo sapiens: CYP4A11 (Q02928) [Hoch 2000, Kawashima 1994, Kim 2014, Saito 2015, Han 2016]; studied in [Nakano 2009]
Natural substrates and products in Homo sapiens: lauric acid + [reduced NADPH-hemoprotein reductase] + O2 + H+ -> 12-hydroxylauric acid + [oxidized NADPH-hemoprotein reductase] + H2O [Kim 2014]; substrate and product binding and release are much faster than overall rates of catalysis. Both the transfer of an electron to the ferrous-O2 complex and C-H bond-breaking limit the rate of P450 4A11 omega-oxidation [Kim 2014]; lauric acid + [reduced NADPH-hemoprotein reductase] + O2 -> 12-hydroxylauric acid + [oxidized NADPH-hemoprotein reductase] + H2O [Han 2016]; myristic acid + [reduced NADPH-hemoprotein reductase] + O2 -> 14-hydroxymyristic acid + [oxidized NADPH-hemoprotein reductase] + H2O [Han 2016]; palmitic acid + [reduced NADPH-hemoprotein reductase] + O2 -> 16-hydroxypalmitic acid + [oxidized NADPH-hemoprotein reductase] + H2O [Han 2016]
Substrates and products in Homo sapiens: arachidonic acid + [reduced NADPH-hemoprotein reductase] + O2 -> 20-hydroxyarachidonic acid + [oxidized NADPH-hemoprotein reductase] + H2O [Hoch 2000]; lauric acid + [reduced NADPH-hemoprotein reductase] + O2 -> 12-hydroxylauric acid + [oxidized NADPH-hemoprotein reductase] + H2O (regioselectivity of omega:omega-1 hydroxylation is 2.5:1) [Hoch 2000]; myristic acid + [reduced NADPH-hemoprotein reductase] + O2 -> 14-hydroxymyristic acid + [oxidized NADPH-hemoprotein reductase] + H2O (regioselectivity of omega:omega-1 hydroxylation is 1.6:1) [Hoch 2000]; oleic acid + [reduced NADPH-hemoprotein reductase] + O2 -> 18-hydroxyoleic acid + [oxidized NADPH-hemoprotein reductase] + H2O [Hoch 2000]; palmitic acid + [reduced NADPH-hemoprotein reductase] + O2 -> 16-hydroxypalmitic acid + [oxidized NADPH-hemoprotein reductase] + H2O (regioselectivity of omega:omega-1 hydroxylation is 1.6:1) [Hoch 2000]; lauric acid + [reduced NADPH-hemoprotein reductase] + O2 -> 12-hydroxylauric acid + [oxidized NADPH-hemoprotein reductase] + H2O [Nakano 2009, Kawashima 1994]; octanoic acid is not detectably omega-hydroxylated by CYP4V2 [Nakano 2009]; myristic acid + [reduced NADPH-hemoprotein reductase] + O2 -> 12-hydroxymyristic acid + [oxidized NADPH-hemoprotein reductase] + H2O (CYP4V2 is a selective omega-hydroxylase of saturated, medium-chain fatty acids with relatively high catalytic efficiency toward myristic acid) [Nakano 2009]; palmitic acid + [reduced NADPH-hemoprotein reductase] + O2 -> 16-hydroxypalmitic acid + [oxidized NADPH-hemoprotein reductase] + H2O [Nakano 2009]; isolauric acid + [reduced NADPH-hemoprotein reductase] + O2 -> 11-hydroxyisolauric acid + [oxidized NADPH-hemoprotein reductase] + H2O [Kawashima 1994]; isomyristic acid + [reduced NADPH-hemoprotein reductase] + O2 -> 13-hydroxyisomyristic acid + [oxidized NADPH-hemoprotein reductase] + H2O [Kawashima 1994]; isoform CYP4A11 catalyzes the omega- and omega-1-hydroxylation of various fatty acids [Kawashima 1994]; tridecanoic acid + [reduced NADPH-hemoprotein reductase] + O2 -> 13-hydroxytridecanoic acid + [oxidized NADPH-hemoprotein reductase] + H2O [Kawashima 1994]; undecanoic acid + [reduced NADPH-hemoprotein reductase] + O2 -> 11-hydroxyundecanoic acid + [oxidized NADPH-hemoprotein reductase] + H2O [Kawashima 1994]; arachidonic acid + [reduced NADPH-hemoprotein reductase] + O2 -> 20-hydroxy arachidonic acid + [oxidized NADPH-hemoprotein reductase] + H2O [Saito 2015]
Cofactors in Homo sapiens: cytochrome P450 (reduction of ferric P450 4A11 to ferrous is rapid and not rate-limiting) [Kim 2014]; cytochrome P450 [Han 2016]; heme [Han 2016]; NADPH [Han 2016]
Metals and ions in Homo sapiens: Fe2+ (in heme) [Han 2016]
Activators (+) in Homo sapiens: cytochrome b5 (stimulates steady-state lauric acid omega-hydroxylation about 2fold) [Kim 2014]; cytochrome b5 (increases the enzyme activity) [Han 2016]
Inhibitors (-) in Homo sapiens: (E)-N'-(4-butyl-2-methylphenyl)-N-hydroxyformimidamide (HET0016) [Nakano 2009]
IC50 in Homo sapiens: 0.000038 mM for (E)-N'-(4-butyl-2-methylphenyl)-N-hydroxyformimidamide [Nakano 2009]
KM in Homo sapiens: 0.01 mM for arachidonic acid (pH 7.4, 37°C) [Hoch 2000]; 0.022 mM for lauric acid (pH 7.4, 37°C) [Hoch 2000]; 0.07 mM for myristic acid (pH 7.4, 37°C) [Hoch 2000]; 0.136 mM for oleic acid (pH 7.4, 37°C) [Hoch 2000]; 0.065 mM for myristic acid [Nakano 2009]; 0.14 mM for lauric acid [Nakano 2009]; 0.43 mM for palmitic acid [Nakano 2009]; 0.0449 mM for arachidonic acid (mutant K276T, pH 7.4, 37°C) [Saito 2015]; 0.051 mM for arachidonic acid (mutant F434S, pH 7.4, 37°C) [Saito 2015]; 0.0552 mM for arachidonic acid (mutant S353G, pH 7.4, 37°C) [Saito 2015]; 0.0564 mM for arachidonic acid (wild-type, pH 7.4, 37°C) [Saito 2015]; 0.0983 mM for arachidonic acid (mutant Y152N, pH 7.4, 37°C) [Saito 2015]; 0.122 mM for arachidonic acid (mutant L509S, pH 7.4, 37°C) [Saito 2015]; 0.25 mM for arachidonic acid (mutant V185F, pH 7.4, 37°C) [Saito 2015]; Michaelis-Menten kinetics, fatty acids binding constants [Han 2016]; 0.014 mM for palmitic acid (pH 7.4, 37°C, recombinant mutant S353G with cytochrome B5) [Han 2016]; 0.018 mM for palmitic acid (pH 7.4, 37°C, recombinant mutant S353G) [Han 2016]; 0.018 mM for myristic acid (pH 7.4, 37°C, recombinant wild-type enzyme with cytochrome B5) [Han 2016]; 0.019 mM for lauric acid (pH 7.4, 37°C, recombinant wild-type enzyme) [Han 2016]; 0.021 mM for palmitic acid (pH 7.4, 37°C, recombinant mutant K276T) [Han 2016]; 0.021 mM for lauric acid (pH 7.4, 37°C, recombinant mutant S353G) [Han 2016]; 0.021 mM for lauric acid (pH 7.4, 37°C, recombinant wild-type enzyme, with cytochrome B5) [Han 2016]; 0.022 mM for palmitic acid (pH 7.4, 37°C, recombinant wild-type enzyme) [Han 2016]; 0.022 mM for palmitic acid (pH 7.4, 37°C, recombinant wild-type enzyme with cytochrome B5) [Han 2016]; 0.023 mM for lauric acid (pH 7.4, 37°C, recombinant mutant K276T) [Han 2016]; 0.026 mM for myristic acid (pH 7.4, 37°C, recombinant wild-type enzyme) [Han 2016]; 0.029 mM for palmitic acid (pH 7.4, 37°C, recombinant mutant K276T with cytochrome B5) [Han 2016]; 0.03 mM for myristic acid (pH 7.4, 37°C, recombinant mutant K276T) [Han 2016]; 0.033 mM for myristic acid (pH 7.4, 37°C, recombinant mutant S353G) [Han 2016]; 0.033 mM for lauric acid (pH 7.4, 37°C, recombinant mutant S353G with cytochrome B5) [Han 2016]; 0.037 mM for myristic acid (pH 7.4, 37°C, recombinant mutant K276T with cytochrome B5) [Han 2016]; 0.037 mM for lauric acid (pH 7.4, 37°C, recombinant mutant K276T with cytochrome B5) [Han 2016]; 0.045 mM for myristic acid (pH 7.4, 37°C, recombinant mutant S353G with cytochrome B5) [Han 2016]
kcat in Homo sapiens: 0.01 s-1 for arachidonic acid (pH 7.4, 37°C) [Hoch 2000]; 0.01 s-1 for oleic acid (pH 7.4, 37°C) [Hoch 2000]; 0.17 s-1 for palmitic acid (pH 7.4, 37°C) [Hoch 2000]; 0.7 s-1 for lauric acid (pH 7.4, 37°C) [Hoch 2000]; 0.83 s-1 for myristic acid (pH 7.4, 37°C) [Hoch 2000]; 0.055 s-1 for palmitic acid (pH 7.4, 37°C, recombinant wild-type enzyme) [Han 2016]; 0.068 s-1 for palmitic acid (pH 7.4, 37°C, recombinant wild-type enzyme with cytochrome B5) [Han 2016]; 0.088 s-1 for palmitic acid (pH 7.4, 37°C, recombinant mutant S353G) [Han 2016]; 0.1 s-1 for palmitic acid (pH 7.4, 37°C, recombinant mutant K276T) [Han 2016]; 0.115 s-1 for palmitic acid (pH 7.4, 37°C, recombinant mutant S353G with cytochrome B5) [Han 2016]; 0.117 s-1 for lauric acid (pH 7.4, 37°C, recombinant wild-type enzyme) [Han 2016]; 0.157 s-1 for myristic acid (pH 7.4, 37°C, recombinant wild-type enzyme) [Han 2016]; 0.188 s-1 for palmitic acid (pH 7.4, 37°C, recombinant mutant K276T with cytochrome B5) [Han 2016]; 0.193 s-1 for myristic acid (pH 7.4, 37°C, recombinant wild-type enzyme with cytochrome B5) [Han 2016]; 0.258 s-1 for lauric acid (pH 7.4, 37°C, recombinant mutant K276T) [Han 2016]; 0.258 s-1 for lauric acid (pH 7.4, 37°C, recombinant wild-type enzyme, with cytochrome B5) [Han 2016]; 0.278 s-1 for myristic acid (pH 7.4, 37°C, recombinant mutant K276T) [Han 2016]; 0.423 s-1 for myristic acid (pH 7.4, 37°C, recombinant mutant S353G) [Han 2016]; 0.5 s-1 for myristic acid (pH 7.4, 37°C, recombinant mutant K276T with cytochrome B5) [Han 2016]; 0.502 s-1 for lauric acid (pH 7.4, 37°C, recombinant mutant S353G) [Han 2016]; 0.822 s-1 for myristic acid (pH 7.4, 37°C, recombinant mutant S353G with cytochrome B5) [Han 2016]; 0.842 s-1 for lauric acid (pH 7.4, 37°C, recombinant mutant K276T with cytochrome B5) [Han 2016]; 0.998 s-1 for lauric acid (pH 7.4, 37°C, recombinant mutant S353G with cytochrome B5) [Han 2016]
kcat/KM in Homo sapiens: 2.5 mM-1 s-1 for palmitic acid (pH 7.4, 37°C, recombinant wild-type enzyme) [Han 2016]; 3.09 mM-1 s-1 for palmitic acid (pH 7.4, 37°C, recombinant wild-type enzyme with cytochrome B5) [Han 2016]; 4.76 mM-1 s-1 for palmitic acid (pH 7.4, 37°C, recombinant mutant K276T) [Han 2016]; 4.8 mM-1 s-1 for palmitic acid (pH 7.4, 37°C, recombinant mutant S353G) [Han 2016]; 6.04 mM-1 s-1 for myristic acid (pH 7.4, 37°C, recombinant wild-type enzyme) [Han 2016]; 6.16 mM-1 s-1 for lauric acid (pH 7.4, 37°C, recombinant wild-type enzyme) [Han 2016]; 6.48 mM-1 s-1 for palmitic acid (pH 7.4, 37°C, recombinant mutant K276T with cytochrome B5) [Han 2016]; 8.21 mM-1 s-1 for palmitic acid (pH 7.4, 37°C, recombinant mutant S353G with cytochrome B5) [Han 2016]; 9.27 mM-1 s-1 for myristic acid (pH 7.4, 37°C, recombinant mutant K276T) [Han 2016]; 10.72 mM-1 s-1 for myristic acid (pH 7.4, 37°C, recombinant wild-type enzyme with cytochrome B5) [Han 2016]; 11.22 mM-1 s-1 for lauric acid (pH 7.4, 37°C, recombinant mutant K276T) [Han 2016]; 12.27 mM-1 s-1 for myristic acid (pH 7.4, 37°C, recombinant mutant S353G with cytochrome B5) [Han 2016]; 12.29 mM-1 s-1 for lauric acid (pH 7.4, 37°C, recombinant wild-type enzyme, with cytochrome B5) [Han 2016]; 12.8 mM-1 s-1 for myristic acid (pH 7.4, 37°C, recombinant mutant S353G) [Han 2016]; 13.52 mM-1 s-1 for myristic acid (pH 7.4, 37°C, recombinant mutant K276T with cytochrome B5) [Han 2016]; 22.76 mM-1 s-1 for lauric acid (pH 7.4, 37°C, recombinant mutant K276T with cytochrome B5) [Han 2016]; 23.91 mM-1 s-1 for lauric acid (pH 7.4, 37°C, recombinant mutant S353G) [Han 2016]; 30.24 mM-1 s-1 for lauric acid (pH 7.4, 37°C, recombinant mutant S353G with cytochrome B5) [Han 2016]
Specific activity in Homo sapiens: 0.7 µmol/min/mg (substrate undecanoic acid, omega-1-hydroxylation, in nmol/min/nmol, pH 7.5, 37°C) [Kawashima 1994]; 1 µmol/min/mg (substrate lauric acid, omega-1-hydroxylation, in nmol/min/nmol, pH 7.5, 37°C) [Kawashima 1994]; 3 µmol/min/mg (substrate tridecanoic acid, omega-1-hydroxylation, in nmol/min/nmol, pH 7.5, 37°C) [Kawashima 1994]; 8.5 µmol/min/mg (substrate tridecanoic acid, omega-hydroxylation, in nmol/min/nmol, pH 7.5, 37°C) [Kawashima 1994]; 12 µmol/min/mg (substrate undecanoic acid, omega-hydroxylation, in nmol/min/nmol, pH 7.5, 37°C) [Kawashima 1994]; 13.9 µmol/min/mg (substrate isomyristic acid, omega-hydroxylation, in nmol/min/nmol, pH 7.5, 37°C) [Kawashima 1994]; 14.8 µmol/min/mg (substrate lauric acid, omega-hydroxylation, in nmol/min/nmol, pH 7.5, 37°C) [Kawashima 1994]; 24.5 µmol/min/mg (substrate isolauric acid, omega-hydroxylation, in nmol/min/nmol, pH 7.5, 37°C) [Kawashima 1994]
Function in Homo sapiens: physiological function (defective omega-oxidation of ocular fatty acids/lipids secondary to mutations in the CYP4V2 gene may be a plausible mechanism underlying Bietti's crystalline dystrophy) [Nakano 2009]
Localisation in Homo sapiens: microsome [Nakano 2009, Kawashima 1994]
Source tissue in Homo sapiens: kidney [Hoch 2000, Kawashima 1994, Han 2016]; eye [Nakano 2009]; liver [Kawashima 1994, Saito 2015, Han 2016]
Variants in Homo sapiens: F434S (allelic variant, 36% decrease in vamx) [Saito 2015]; G130S (allelic variant, almost inactive) [Saito 2015]; K276T (allelic variant) [Saito 2015]; L509S (allelic variant, 2.2fold increase in Km) [Saito 2015]; P428L (allelic variant, almost inactive) [Saito 2015]; S353G (allelic variant) [Saito 2015]; V185F (allelic variant, 4fold increase in Km, 88% decrease in vamx) [Saito 2015]; W126R (allelic variant, almost inactive) [Saito 2015]; Y152N (allelic variant, 95% decrease in vmax) [Saito 2015]; K276T (site-directed mutagenesis, the mutant shows increased activity compared to the wild-type enzyme) [Han 2016]; S353G (site-directed mutagenesis, the mutant shows increased activity compared to the wild-type enzyme) [Han 2016]; W126R (site-directed mutagenesis, the mutant W126R variant cannot be expressed in Escherichia coli.) [Han 2016]
Subunits in Homo sapiens: x * 52000, SDS-PAGE, x * 59347, calculated [Kawashima 1994]; x * 58500, recombinant His-tagged wild-type enzyme, SDS-PAGE [Han 2016]
Molecular weight in Homo sapiens: 55000 Da (by Coomassie staining and by immunoblotting) [Nakano 2009]; 52000 Da (x * 52000, SDS-PAGE, x * 59347, calculated) [Kawashima 1994]; 59347 Da (x * 52000, SDS-PAGE, x * 59347, calculated) [Kawashima 1994]
pH optimum in Homo sapiens: 7.4 (assay at) [Han 2016]
Temperature optimum in Homo sapiens: 37 °C (assay at) [Han 2016]
Cloning in Homo sapiens: expression in Escherichia coli [Hoch 2000]; expressed from pFastbacCYP4V2HIS vector in Escherichia coli DH10Bac. Hexahistidine-tagged CYP4V2 is expressed in Sf-9 cells after infection with the recombinant baculovirus [Nakano 2009]; expression in COS-7 cells [Saito 2015]; gene CYP4A11, recombinant expression of His6-tagged wild-type and mutant enzymes in Escherichia coli [Han 2016]
Purification in Homo sapiens: recombinant His6-tagged wild-type and mutant enzymes from Escherichia coli by nickel affinity chromatography [Han 2016]
Names used in Homo sapiens: CYP4A11 [Hoch 2000]; CYP4V2 [Nakano 2009]; Fatty acid omega-hydroxylase [Nakano 2009]; cytochrome P450 4A11 [Kawashima 1994, Kim 2014]; omega-hydroxylase [Han 2016]

Protein in Arabidopsis thaliana: CYP94C1 (Q9ZUX1) (isoform CYP94C1) [Benveniste 2006]; CYP704B1 (Q9C788) (isoform CYP704B1) [Dobritsa 2009]; CYP86A1 (P48422) (isoform CYP86A1) [Benveniste 1998]; CYP86A2 (O23066), CYP86A8 (O80823), CYP86A1 (P48422), CYP86A7 (Q9CAD6), CYP86A4 (Q9LMM1) (CYP86A2 (O23066): isoform CYP86A2; CYP86A8 (O80823): isoform CYP86A8; CYP86A1 (P48422): isoform CYP86A1; CYP86A7 (Q9CAD6): isoform CYP86A7; CYP86A4 (Q9LMM1): isoform CYP86A4) [Duan 2005]
Substrates and products in Arabidopsis thaliana: lauric acid + [reduced NADPH-hemoprotein reductase] + O2 -> 12-hydroxylauric acid + [oxidized NADPH-hemoprotein reductase] + H2O (28% yield) [Benveniste 2006]; no substrate palmitoyl-CoA [Benveniste 2006]; myristic acid + [reduced NADPH-hemoprotein reductase] + O2 -> 14-hydroxymyristic acid + [oxidized NADPH-hemoprotein reductase] + H2O (28% yield) [Benveniste 2006]; palmitic acid + [reduced NADPH-hemoprotein reductase] + O2 -> 16-hydroxypalmitic acid + [oxidized NADPH-hemoprotein reductase] + H2O (28% yield) [Benveniste 2006]; 9,10-epoxystearic acid + [reduced NADPH-hemoprotein reductase] + O2 -> 18-hydroxy-9,10-epoxystearic acid + [oxidized NADPH-hemoprotein reductase] + H2O [Dobritsa 2009]; linoleic acid + [reduced NADPH-hemoprotein reductase] + O2 -> 18-hydroxylinoleic acid + [oxidized NADPH-hemoprotein reductase] + H2O [Dobritsa 2009]; linolenic acid + [reduced NADPH-hemoprotein reductase] + O2 -> 18-hydroxylinolenic acid + [oxidized NADPH-hemoprotein reductase] + H2O (best substrate) [Dobritsa 2009]; no substrate: 12-hydroxylauric acid, lauric acid, cinnamate, p-coumarate, ferulate, sinapate, and p-coumaroyl shikimate [Dobritsa 2009]; oleic acid + [reduced NADPH-hemoprotein reductase] + O2 -> 18-hydroxyoleic acid + [oxidized NADPH-hemoprotein reductase] + H2O (28% yield) [Dobritsa 2009]; palmitic acid + [reduced NADPH-hemoprotein reductase] + O2 -> 16-hydroxypalmitic acid + [oxidized NADPH-hemoprotein reductase] + H2O (21% yield) [Dobritsa 2009]; palmitoleic acid + [reduced NADPH-hemoprotein reductase] + O2 -> 18-hydroxypalmitoleic acid + [oxidized NADPH-hemoprotein reductase] + H2O (44% yield) [Dobritsa 2009]; lauric acid + [reduced NADPH-hemoprotein reductase] + O2 -> 12-hydroxylauric acid + [oxidized NADPH-hemoprotein reductase] + H2O (16% of the activity with palmitic acid) [Benveniste 1998]; linoleic acid + [reduced NADPH-hemoprotein reductase] + O2 -> 18-hydroxylinoleic acid + [oxidized NADPH-hemoprotein reductase] + H2O (52% of the activity with palmitic acid) [Benveniste 1998]; isoform CYP86A1 catalyze the omega-hydroxylation of saturated and unsaturated fatty acids with chain lengths from C12 to C18 but not of hexadecane [Benveniste 1998]; myristic acid + [reduced NADPH-hemoprotein reductase] + O2 -> 14-hydroxymyristic acid + [oxidized NADPH-hemoprotein reductase] + H2O (49% of the activity with palmitic acid) [Benveniste 1998]; oleic acid + [reduced NADPH-hemoprotein reductase] + O2 -> 18-hydroxyoleic acid + [oxidized NADPH-hemoprotein reductase] + H2O (61% of the activity with palmitic acid) [Benveniste 1998]
Substrates and products in Arabidopsis thaliana: palmitic acid + [reduced NADPH-hemoprotein reductase] + O2 -> 16-hydroxypalmitic acid + [oxidized NADPH-hemoprotein reductase] + H2O [Benveniste 1998]; lauric acid + [reduced NADPH-hemoprotein reductase] + O2 -> 12-hydroxylauric acid + [oxidized NADPH-hemoprotein reductase] + H2O [Duan 2005]; lauric acid + [reduced NADPH-hemoprotein reductase] + O2 -> 12-hydroxylauric acid + [oxidized NADPH-hemoprotein reductase] + H2O (substrate for isoforms CYP86A1, CYP86A2, CYP86A4, CYP86A7, CYP86A8) [Duan 2005]
KM in Arabidopsis thaliana: 0.096 mM for palmitic acid (27°C, pH not specified in the publication) [Benveniste 1998]
kcat in Arabidopsis thaliana: 0.002 s-1 for palmitic acid (27°C, pH not specified in the publication) [Benveniste 1998]
Function in Arabidopsis thaliana: physiological function (mutations in CYP704B1 result in impaired pollen walls that lack a normal exine layer and exhibit a characteristic striped surface, termed zebra phenotyp. Mutations in three genes, CYP704B1, CYP703A2, and another exine gene, MALE STERILITY2 result in pollen with remarkably similar zebra phenotypes, distinct from those of other known exine mutants. The double and triple mutant combinations do not result in the appearance of novel phenotypes or enhancement of single mutant phenotypes) [Dobritsa 2009]
Expression in Arabidopsis thaliana: CYP704B1 is highly coexpressed with CYP703A2, a cytochrome P450 involved in exine production [Dobritsa 2009]; down-regulated (CYP86A1 transcripts are repressed 2.4fold by 27h of iodoacetc acid treatment and5.9fold by 27 h of salicylic acid treatment) [Duan 2005]; down-regulated (CYP86A4 transcripts are repressed 9.0fold by short-term treatment with 1-aminocyclopropane-1-carboxylic acid and induced 1.9fold by long-term treatment with 1-aminocyclopropane-1-carboxylic acid. CYP86A4 transcripts are repressed 3.6fold by 3 h of wounding and 2.4fold in etiolated seedlings) [Duan 2005]; down-regulated (CYP86A7 transcripts are significantly repressed by 2 h of drought treatment, 3 h of salicylic acid and wounding treatments, 3 and 27 h of 1-aminocyclopropane-1-carboxylic acid and mannitol treatments, and in both etiolated and dark-adapted seedlings) [Duan 2005]; down-regulated (CYP86A8 transcripts are repressed by 30 min of wounding) [Duan 2005]; up-regulated (CYP86A2 transcripts are transiently induced 2.5fold by 3 h of wounding and abscisic acid treatment, 2.3fold by 3 h of mannitol treatment, 1.7fold by 3 h of iodoacetic acid treatment, 1.6fold by 3 h of clofibrate treatment, more continuously induced 2.0- and 1.9fold by 30 and 120 min of drought treatment, and induced 1.9- to 2.3fold in etiolated and dark-adapted seedlings) [Duan 2005]; up-regulated (CYP86A4 transcripts are induced 1.9fold by long-term treatment with 1-aminocyclopropane-1-carboxylic acid and repressed 9.0fold by short-term treatment with 1-aminocyclopropane-1-carboxylic acid) [Duan 2005]; up-regulated (CYP86A7 transcripts are transiently induced 1.9fold by 3 h of clofibrate treatment, more continuously induced 1.6 and 1.5fold by 3 and 27 h of methyl jasmonate treatment, and slowly induced 1.7fold by 27 h abscisic acid treatment) [Duan 2005]; up-regulated (CYP86A8 transcripts are induced by 3-h iodoacetic acid and abscisic acid treatments) [Duan 2005]
Source tissue in Arabidopsis thaliana: anther (CYP704B1 is expressed in the developing anthers) [Dobritsa 2009]; flower [Duan 2005]; flower (highest expression) [Duan 2005]; flower (CYP86A2 transcripts are 2- to 10fold less abundant in seedling roots, mature roots, and flower) [Duan 2005]; flower (CYP86A8 transcripts are 2fold more abundant in flowers than in seedling shoots) [Duan 2005]; CYP86A2 transcripts are similarly abundant in most tissues analyzed, and 2- to 10fold less abundant in seedling roots, mature roots, and flower [Duan 2005]; root (CYP86A2 transcripts are 2- to 10fold less abundant in seedling roots, mature roots, and flower) [Duan 2005]; root (isoform CYP86A1 transcripts are 20fold more abundant in mature roots than in seedling roots) [Duan 2005]; rosette (older rosettes, low expression) [Duan 2005]; seedling (abundant expression in seedling shoots) [Duan 2005]; seedling (isoform CYP86A1, transcripts are 17fold more abundant in seedling roots than in seedling shoots) [Duan 2005]; seedling (shoot and root, low expression) [Duan 2005]; silique [Duan 2005]; stem [Duan 2005]
Crystal structure in Arabidopsis thaliana: construction of active site model. Hydrophobicity in the heme binding site is very different between active and inactive isoforms. CYP94C1 contains highly hydrophobic residues while inactive isoforms CYP704A2 and CYP711A1 do not [Benveniste 2006]
Cloning in Arabidopsis thaliana: expression in Saccharomyces cerevisiae strain WAT11 [Benveniste 2006]; expression in yeast WAT11 cells [Dobritsa 2009]; expression in Saccharomyces cerevisiae [Benveniste 1998]
Names used in Arabidopsis thaliana: At2g27690 [Benveniste 2006]; CYP94C1 [Benveniste 2006]; At1g69500 [Dobritsa 2009]; CYP704B1 [Dobritsa 2009]; cytochrome P450 704B1 [Dobritsa 2009]; CYP86A1 [Benveniste 1998]; cytochrome P450 86A1 [Benveniste 1998]; CYP86A [Duan 2005]

Protein in Starmerella bombicola: cyp52M1 (B8QHP1), cyp52E3 (B8QHP3), cyp52N1 (B8QHP5) [Huang 2014a]; cyp52M1 (B8QHP1) [Van Bogaert 2009]; cyp52M1 (B8QHP1), cyp52E3 (B8QHP3), cyp52N1 (B8QHP5) (cyp52M1 (B8QHP1): formerly Candida bombicola; cyp52E3 (B8QHP3): formerly Candida bombicola; cyp52N1 (B8QHP5): formerly Candida bombicola) [Huang 2014b]
Natural substrates and products in Starmerella bombicola: alpha-linolenic acid + [reduced NADPH-hemoprotein reductase] + O2 -> 18-hydroxylinolenic acid + [oxidized NADPH-hemoprotein reductase] + H2O (low activity) [Huang 2014b]; arachidonic acid + [reduced NADPH-hemoprotein reductase] + O2 -> 20-hydroxyarachidonic acid + [oxidized NADPH-hemoprotein reductase] + H2O [Huang 2014b]; linoleic acid + [reduced NADPH-hemoprotein reductase] + O2 -> 18-hydroxylinoleic acid + [oxidized NADPH-hemoprotein reductase] + H2O [Huang 2014b]; enzyme CYP52E3 minor omega-hydroxylation activity against myristic acid, palmitic acid, palmitoleic acid, and oleic acid. Transformation efficiency of fatty acids into glucolipids by CYP52M1/UGTA1 is much higher than those by CYP52N1/UGTA1 and CYP52E3/UGTA1 in Starmerella bombicola [Huang 2014b]; enzyme CYP52M1 oxidizes C16 to C20 fatty acids preferentially. It converts oleic acid (C18:1) more efficiently than stearic acid (C18:0) and linoleic acid (C18:2) and much more effectively than linolenic acid (C18:3). No products are detected when C10 to C12 fatty acids are used as the substrates. CYP52M1 hydroxylates fatty acids at their omega and omega-1 positions. Transformation efficiency of fatty acids into glucolipids by CYP52M1/UGTA1 is much higher than those by CYP52N1/UGTA1 and CYP52E3/UGTA1 in Starmerella bombicola [Huang 2014b]; enzyme CYP52N1 oxidizes C14 to C20 saturated and unsaturated fatty acids and preferentially oxidizes palmitic acid, oleic acid, and linoleic acid. It only catalyzes omega-hydroxylation of fatty acids. Transformation efficiency of fatty acids into glucolipids by CYP52M1/UGTA1 is much higher than those by CYP52N1/UGTA1 and CYP52E3/UGTA1 in Starmerella bombicola [Huang 2014b]; myristic acid + [reduced NADPH-hemoprotein reductase] + O2 -> 14-hydroxymyristic acid + [oxidized NADPH-hemoprotein reductase] + H2O [Huang 2014b]; oleic acid + [reduced NADPH-hemoprotein reductase] + O2 -> 18-hydroxyoleic acid + [oxidized NADPH-hemoprotein reductase] + H2O [Huang 2014b]; oleic acid + [reduced NADPH-hemoprotein reductase] + O2 -> 18-hydroxyoleic acid + [oxidized NADPH-hemoprotein reductase] + H2O (best substrate) [Huang 2014b]; palmitic acid + [reduced NADPH-hemoprotein reductase] + O2 -> 16-hydroxypalmitic acid + [oxidized NADPH-hemoprotein reductase] + H2O [Huang 2014b]; palmitoleic acid + [reduced NADPH-hemoprotein reductase] + O2 -> 18-hydroxypalmitoleic acid + [oxidized NADPH-hemoprotein reductase] + H2O [Huang 2014b]
Natural substrates and products in Starmerella bombicola: palmitoleic acid + [reduced NADPH-hemoprotein reductase] + O2 -> 16-hydroxypalmitoleic acid + [oxidized NADPH-hemoprotein reductase] + H2O [Huang 2014b]; stearic acid + [reduced NADPH-hemoprotein reductase] + O2 -> 18-hydroxystearic acid + [oxidized NADPH-hemoprotein reductase] + H2O [Huang 2014b]
Substrates and products in Starmerella bombicola: alpha-linolenic acid + [reduced NADPH-hemoprotein reductase] + O2 -> 18-hydroxylinolenic acid + [oxidized NADPH-hemoprotein reductase] + H2O [Huang 2014a]; arachidonic acid + [reduced NADPH-hemoprotein reductase] + O2 -> 20-hydroxyarachidonic acid + [oxidized NADPH-hemoprotein reductase] + H2O [Huang 2014a]; linoleic acid + [reduced NADPH-hemoprotein reductase] + O2 -> 18-hydroxylinoleic acid + [oxidized NADPH-hemoprotein reductase] + H2O [Huang 2014a]; isoform CYP52M1 oxidizes C16 to C20 fatty acids preferentially. It converts oleic acid (C18:1) more efficiently than stearic acid (C18:0) and linoleic acid (C18:2) and much more effectively than alpha-linolenic acid (C18:3). No products are detected when C10 to C12 fatty acids are used as the substrates. CYP52M1 hydroxylates fatty acids at their omega- and omega-1 positions. No activity is detected toward short-chain fatty acids (C10 to C14), cis-11-eicosenoic acid (C20:1), and C16 to C18 alkanes [Huang 2014a]; isoform CYP52N1 oxidizes C14 to C20 saturated and unsaturated fatty acids and preferentially oxidizes palmitic acid, oleic acid, and linoleic acid. It only catalyzes omega-hydroxylation of fatty acids [Huang 2014a]; isoform CYP52N1 shows minor omega-hydroxylation activity against myristic acid, palmitic acid, palmitoleic acid, and oleic acid [Huang 2014a]; myristic acid + [reduced NADPH-hemoprotein reductase] + O2 -> 14-hydroxymyristic acid + [oxidized NADPH-hemoprotein reductase] + H2O [Huang 2014a]; oleic acid + [reduced NADPH-hemoprotein reductase] + O2 -> 18-hydroxyoleic acid + [oxidized NADPH-hemoprotein reductase] + H2O [Huang 2014a]; palmitic acid + [reduced NADPH-hemoprotein reductase] + O2 -> 16-hydroxypalmitic acid + [oxidized NADPH-hemoprotein reductase] + H2O [Huang 2014a]; palmitoleic acid + [reduced NADPH-hemoprotein reductase] + O2 -> 18-hydroxypalmitoleic acid + [oxidized NADPH-hemoprotein reductase] + H2O [Huang 2014a]; cis-9,10-epoxystearic acid + [reduced NADPH-hemoprotein reductase] + O2 -> 18-hydroxy-cis-9,10-epoxystearic acid + [oxidized NADPH-hemoprotein reductase] + H2O [Huang 2014b]; in coassays with glucosyltransferase UGTA1, UGTA1 glycosylates all hydroxyl fatty acids generated by CYP52E3. Product identification und quantification by LC-MS and GC-MS. CYP52E3 displays activity in the resting cell system but not in the in vitro system. No formation of 17-hydroxy linoleic acid. No activity with stearic acid, linoleic acid, alpha-linolenic acid, cis-11-eicosenoic acid, arachidonic acid, hexadecane, octadecane, capric acid, and lauric acid [Huang 2014b]
Substrates and products in Starmerella bombicola: in coassays with glucosyltransferase UGTA1, UGTA1 glycosylates all hydroxyl fatty acids generated by CYP52N1 Product identification und quantification by LC-MS and GC-MS. CYP52N1 displays activity in the resting cell system but not in the in vitro system. No activity with hexadecane, octadecane, capric acid, lauric acid, and cis-11-eicosenoic acid [Huang 2014b]; no activity with C10 to C12 fatty acids, myristic acid is a poor substrate, also no activity with hexadecane, octadecane, capric acid, lauric acid, and cis-11-eicosenoic acid. In coassays with glucosyltransferase UGTA1, UGTA1 glycosylates all hydroxyl fatty acids generated by CYP52M1. Product identification und quantification by LC-MS and GC-MS [Huang 2014b]; trans-9,10-epoxystearic acid + [reduced NADPH-hemoprotein reductase] + O2 -> 18-hydroxy-trans-9,10-epoxystearic acid + [oxidized NADPH-hemoprotein reductase] + H2O [Huang 2014b]
Cofactors in Starmerella bombicola: cytochrome P450 [Huang 2014b]; NADPH [Huang 2014b]
KM in Starmerella bombicola: 0.04 mM for oleic acid (pH 7.0, 30°C) [Huang 2014a]; 0.054 mM for arachidonic acid (pH 7.0, 30°C) [Huang 2014a]; 0.068 mM for linoleic acid (pH 7.0, 30°C) [Huang 2014a]; 0.04 mM for oleic acid (pH 7.0, 30°C, recombinant enzyme) [Huang 2014b]; 0.046 mM for arachidonic acid (pH 7.0, 30°C, recombinant enzyme) [Huang 2014b]; 0.068 mM for linoleic acid (pH 7.0, 30°C, recombinant enzyme) [Huang 2014b]
Function in Starmerella bombicola: physiological function (isoform CYP52M1 is involved in the biosynthesis of sophorolipid) [Huang 2014a]; physiological function (isoform CYP52M1 is clearly upregulated during sophorolipid synthesis and very likely takes part in sophorolipid formation) [Van Bogaert 2009]; evolution (the enzyme is a member of the cytochrome P450 monooxygenase CYP52 gene family) [Huang 2014b]; metabolism (CYP52M1 is involved in the biosynthesis of sophorolipid) [Huang 2014b]; metabolism (enzyme CYP52E3 might be involved in alkane metabolism in Starmerella bombicola but downstream of the initial oxidation steps) [Huang 2014b]; metabolism (enzyme CYP52N1 might be involved in alkane metabolism in Starmerella bombicola but downstream of the initial oxidation steps) [Huang 2014b]
Expression in Starmerella bombicola: up-regulated (isoform CYP52M1 is clearly upregulated during sophorolipid synthesis) [Van Bogaert 2009]
Localisation in Starmerella bombicola: microsome [Huang 2014b]
pH optimum in Starmerella bombicola: 7 [Huang 2014a, Huang 2014b]; 7 (assay at) [Huang 2014b]
Temperature optimum in Starmerella bombicola: 25-30 °C [Huang 2014a, Huang 2014b]; 30 °C (assay at) [Huang 2014b]
Cloning in Starmerella bombicola: gene CYP52E3, DNA and amino acid sequence determination and analysis, recombinant expression in Saccharomyces cerevisiae strains WAT11 and and INVSc1 [Huang 2014b]; gene CYP52M1, DNA and amino acid sequence determination and analysis, recombinant expression in Saccharomyces cerevisiae strains WAT11 and and INVSc1. 17-Hydroxy linoleic acid is detected in addition to 18-carboxy linoleic acid (cis-9, cis-12-octadecadien-1,18-dioic acid) in the reaction mixture of linoleic acid with CYP52M1-transformed cells [Huang 2014b]; gene CYP52N1, DNA and amino acid sequence determination and analysis, recombinant expression in Saccharomyces cerevisiae strains WAT11 and and INVSc1 [Huang 2014b]
Purification in Starmerella bombicola: native enzyme partially by isolation of microsomes [Huang 2014b]
Names used in Starmerella bombicola: CYP52-E3 [Huang 2014a]; CYP52-M1 [Huang 2014a, Van Bogaert 2009]; CYP52-N1 [Huang 2014a]; CYP52E3 [Huang 2014a, Huang 2014b]; CYP52M1 [Huang 2014a, Huang 2014b]; CYP52N1 [Huang 2014a, Huang 2014b]

References:
[Hoch 2000] Hoch, U.; Zhang, Z.; Kroetz, D.L.; Ortiz de Montellano, P.R. Structural determination of the substrate specificities and regioselectivities of the rat and human fatty acid omega-hydroxylases (2000), Arch. Biochem. Biophys., 373, 63-71.
[Benveniste 2006] Benveniste, I.; Saito, T.; Wang, Y.; Kandel, S.; Huang, H.; Pinot, F.; Kahn, R.A.; Salauen, J.; Shimoji, M. Evolutionary relationship and substrate specificity of Arabidopsis thaliana fatty acid omega-hydroxylase (2006), Plant Sci., 170, 326-338.
[Nakano 2009] Nakano, M.; Kelly, E.J.; Rettie, A.E. Expression and characterization of CYP4V2 as a fatty acid omega-hydroxylase (2009), Drug Metab. Dispos., 37, 2119-2122.
[Dobritsa 2009] Dobritsa, A.A.; Shrestha, J.; Morant, M.; Pinot, F.; Matsuno, M.; Swanson, R.; Moller, B.L.; Preuss, D. CYP704B1 is a long-chain fatty acid omega-hydroxylase essential for sporopollenin synthesis in pollen of Arabidopsis (2009), Plant Physiol., 151, 574-589.
[Huang 2014a] Huang, F.C.; Peter, A.; Schwab, W. Expression and characterization of CYP52 genes involved in the biosynthesis of sophorolipid and alkane metabolism from Starmerella bombicola (2014), Appl. Environ. Microbiol., 80, 766-776.
[Benveniste 1998] Benveniste, I.; Tijet, N.; Adas, F.; Philipps, G.; Salaün, J.; Durst, F.; Biochem. Biophys. Res. Commun. 243, 688-693 (1998) CYP86A1 from Arabidopsis thaliana encodes a cytochrome P450-dependent fatty acid omega-hydroxylase
[Van Bogaert 2009] Van Bogaert, I.N.; De Mey, M.; Demey, M.; Develter, D.; Soetaert, W.; Vandamme, E.J. Importance of the cytochrome P450 monooxygenase CYP52 family for the sophorolipid-producing yeast Candida bombicola (2009), FEMS Yeast Res., 9, 87-94.
[Kawashima 1994] Kawashima, H.; Kusunose, E.; Kikuta, Y.; Kinoshita, H.; Tanaka, S.; Yamamoto, S.; Kishimoto, T.; Kusunose, M. Purification and cDNA cloning of human liver CYP4A fatty acid omega-hydroxylase (1994), J. Biochem., 116, 74-80.
[Duan 2005] Duan, H.; Schuler, M.A. Differential expression and evolution of the Arabidopsis CYP86A subfamily (2005), Plant Physiol., 137, 1067-1081.
[Huang 2014b] Huang, F.; Peter, A.; Schwab, W. Expression and characterization of CYP52 genes involved in the biosynthesis of sophorolipid and alkane metabolism from Starmerella bombicola (2014), Appl. Environ. Microbiol., 80, 766-776 .
[Kim 2014] Kim, D.; Cha, G.S.; Nagy, L.D.; Yun, C.H.; Guengerich, F.P. Kinetic analysis of lauric acid hydroxylation by human cytochrome P450 4A11 (2014), Biochemistry, 53, 6161-6172 .
[Saito 2015] Saito, T.; Honda, M.; Takahashi, M.; Tsukada, C.; Ito, M.; Katono, Y.; Hosono, H.; Saigusa, D.; Suzuki, N.; Tomioka, Y.; Hirasawa, N.; Hiratsuka, M. Functional characterization of 10 CYP4A11 allelic variants to evaluate the effect of genotype on arachidonic acid omega-hydroxylation (2015), Drug Metab. Pharmacokinet., 30, 119-122 .
[Han 2016] Han, S.; Cha, G.S.; Chun, Y.J.; Lee, C.H.; Kim, D.; Yun, C.H. Biochemical analysis of recombinant CYP4A11 allelic variant enzymes W126R, K276T and S353G (2016), Drug Metab. Pharmacokinet., 31, 445-450 .